Organism: Homo sapiens

Regulation collected from pathway and interaction resources:
WNT3A (Protein Wnt-3a) activates [this gene product] [BioGRID, CellCall, CellTalkDB, DIP, Fantom5, HINT, HPRD, IntAct, NetPath, REACH, Ramilowski2015, SIGNOR, SPIKE, STRING, Sparser, Wang, connectomeDB2020, iTALK; PMID 19910923, 14739301, 21944579, 22726442, 33961781, 12897152, 13, 19339249, 20093360, 16890161, 18772438, 22491013, 23400998, 24265322, 25336320, 15578921, 21078818]
DKK1 (Dickkopf-related protein 1) activates (majority of sources) or inhibits [this gene product] [CancerCellMap, CellCall, CellPhoneDB, CellTalkDB, Cui2007, DIP, ELM, Fantom5, HINT, HPMR, HPRD, IntAct, KEGG, LMPID, NetPath, Ramilowski2015, SIGNOR, SPIKE, STRING, SignaLink3, Wang, connectomeDB2020, iTALK; PMID 11448771, 11516963, 11357136, 12527209, 29925589, 21944579, 21984209, 22000856, 27524201, 28052259, 33961781, 11, 19339249, 18988627, 21071413, 23331499]
GSK3B (Glycogen synthase kinase-3 beta) activates [this gene product] [ACSN, HINT, HPRD, IntAct, Lit-BM-17, PhosphoPoint, PhosphoSite, REACH, SIGNOR, SignaLink3, Sparser, Wang, iPTMnet; PMID 17318175, 19366350, 21406690, 21606194, 21709260, 16365045, 16890161, 19107203, 24642411, 16341017, 22357953, 33388549, 16340998, 23331499]
CSNK1G1 (Casein kinase I isoform gamma-1) activates (majority of sources) or inhibits [this gene product] [NCI-PID, PhosphoSite, SIGNOR, SignaLink3, Wang, iPTMnet; PMID 16341016, 17569865, 18772438, 21304492, 24412065, 26140605, 16341017, 18077588, 19107203, 19309792, 16340998, 23331499]
CSNK1A1 (Casein kinase I isoform alpha) activates [this gene product] [PhosphoSite, SIGNOR, SignaLink3, Wang, iPTMnet; PMID 14731402, 16341017, 16890161, 21887268, 24794231, 25301071, 25735981, 27821587, 34615853, 20229235, 23331499]
GSK3A (Glycogen synthase kinase-3 alpha) activates [this gene product] [ACSN, ELM, HINT, IntAct, PhosphoSite, SIGNOR, SPIKE, Wang, iPTMnet; PMID 17318175, 19366350, 21406690, 21606194, 21709260, 14731402, 24642411, 16365045, 30824926, 35487243, 20229235]
MAPK1 (Mitogen-activated protein kinase 1) activates [this gene product] [ACSN, SIGNOR, iPTMnet; PMID 11226259, 12063245, 12738796, 15547943, 17496910, 18039929, 19541618, 19565474, 21965663, 20974802]
MAPK3 (Mitogen-activated protein kinase 3) activates [this gene product] [ACSN, PhosphoSite, SIGNOR, iPTMnet; PMID 11226259, 12063245, 12738796, 15547943, 17496910, 18039929, 19541618, 19565474, 21965663, 20974802]
CDK14 (Cyclin-dependent kinase 14) activates [this gene product] [ACSN, PhosphoSite, SIGNOR, Sparser, dbPTM, iPTMnet; PMID 18077588, 20059949, 20229235, 20627573, 30930164, 24794231, 16341017, 17698587, 19801552]
WNT1 (Proto-oncogene Wnt-1) activates [this gene product] [CancerCellMap, CellCall, CellTalkDB, Fantom5, HINT, HPRD, NetPath, REACH, Ramilowski2015, SIGNOR, SPIKE, STRING, SignaLink3, Wang, connectomeDB2020, iTALK; PMID 11029007, 11448771, 11, 29444668, 21078818, 10557084, 18988627, 21071413, 23331499]
DAB2 (Disabled homolog 2) inhibits [this gene product] [ACSN, SIGNOR; PMID 15518237, 17318175, 19561074, 19581931, 20460648, 21304492, 21498506, 22491013]
DKK2 (Dickkopf-related protein 2) acts on [this gene product] [CellCall, CellPhoneDB, CellTalkDB, Cui2007, DIP, Fantom5, HINT, HPMR, HPRD, LMPID, Ramilowski2015, STRING, Wang, connectomeDB2020, iTALK; PMID 11357136, 11742004, 12527209, 29925589, 21944579, 33961781]
SOST (Sclerostin) activates (majority of sources) or inhibits [this gene product] [CellCall, CellTalkDB, DIP, ELM, Fantom5, HINT, HPMR, ICELLNET, IntAct, KEGG, LMPID, Ramilowski2015, Wang, connectomeDB2020, iTALK; PMID 15778503, 21944579, 22696217, 15908424, 33097721, 33961781]
CSNK1A1L (Casein kinase I isoform alpha-like) activates [this gene product] [SIGNOR, SignaLink3; PMID 19293931, 21606194, 20229235, 23331499]
CSNK1D (Casein kinase I isoform delta) activates [this gene product] [REACH, SIGNOR, SignaLink3; PMID 23778311, 35487243, 20229235, 23331499]
FZD8 (Frizzled-8) activates [this gene product] [HINT, HPRD, NetPath, SIGNOR, SPIKE, Wang; PMID 11029007, 11448771, 20093360, 21078818]
KREMEN1 (Kremen protein 1) activates [this gene product] [Cellinker, HINT, SignaLink3; PMID 29925589, 27524201, 12050670, 23331499]
WNT5A (Protein Wnt-5a) activates [this gene product] [CellCall, CellTalkDB, Cellinker, NetPath, SIGNOR; PMID 23462101, 18606138, 19056682, 15578921]
CSNK1E (Casein kinase I isoform epsilon) activates [this gene product] [PhosphoSite, SIGNOR, SignaLink3, iPTMnet; PMID 16513652, 20229235, 23331499]
GRK6 (G protein-coupled receptor kinase 6) activates [this gene product] [SIGNOR, SignaLink3, iPTMnet; PMID 19801552, 20229235, 23331499]
KREMEN2 (Kremen protein 2) activates (majority of sources) or inhibits [this gene product] [Cellinker, SIGNOR, SignaLink3, Wang; PMID 29925589, 12050670, 23331499]
PRKACA (cAMP-dependent protein kinase catalytic subunit alpha) activates [this gene product] [ACSN, PhosphoSite, SIGNOR, iPTMnet; PMID 21262972, 21406690, 18981475]
RSPO1 (R-spondin-1) activates [this gene product] [ACSN, CellTalkDB, Fantom5, HPMR, NetPath, Ramilowski2015, STRING, Wang, connectomeDB2020, iTALK; PMID 17804805, 18400942, 17976036]
SOSTDC1 (Sclerostin domain-containing protein 1) acts on [this gene product] [CellPhoneDB, CellTalkDB, LMPID, connectomeDB2020; PMID 12900447, 21944579, 20724449]
WNT2 (Protein Wnt-2) activates [this gene product] [CellCall, CellTalkDB, Cellinker, Fantom5, SIGNOR, STRING, iTALK; PMID 32196115, 23209147, 15578921]
ZNRF3 (E3 ubiquitin-protein ligase ZNRF3) inhibits [this gene product] [BioGRID, SIGNOR; PMID 36131013, 22575959, 23151663]
CAPRIN2 (Caprin-2) activates [this gene product] [SIGNOR, SignaLink3; PMID 19619488, 23331499]
CCN2 (CCN family member 2) activates [this gene product] [CellTalkDB, Cellinker, Fantom5, HPMR, Ramilowski2015, SIGNOR, Wang, connectomeDB2020, iTALK; PMID 15105373, 18528331]
FZD5 (Frizzled-5) activates [this gene product] [CancerCellMap, HPRD, SIGNOR, Wang; PMID 12857724, 18077588]
GRK5 (G protein-coupled receptor kinase 5) activates [this gene product] [NCI-PID, SIGNOR, Wang, iPTMnet; PMID 19801552, 2787365]
PTH (Parathyroid hormone) acts on [this gene product] [CellTalkDB, REACH, Sparser; PMID 22589223, 19884009]
RSPO3 (R-spondin-3) acts on [this gene product] [CellTalkDB, Cellinker, Fantom5, NetPath, Ramilowski2015, connectomeDB2020, iTALK, talklr; PMID 16543246, 17976036]
SRC (Proto-oncogene tyrosine-protein kinase Src) inhibits [this gene product] [SIGNOR, Sparser; PMID 33388549, 25391905]
WNT10B (Protein Wnt-10b) activates [this gene product] [CellCall, Cellinker, SIGNOR; PMID 23209147, 15578921]
WNT3 (Proto-oncogene Wnt-3) activates [this gene product] [CellCall, CellTalkDB, Fantom5, HPMR, Ramilowski2015, SIGNOR, STRING, Wang, connectomeDB2020, iTALK; PMID 18528331, 15578921]
WNT7A (Protein Wnt-7a) activates [this gene product] [CellCall, CellTalkDB, Fantom5, SIGNOR, STRING, iTALK; PMID 12857724, 15578921]
WNT8A (Protein Wnt-8a) acts on [this gene product] [CellCall, Cellinker, REACH, Sparser; PMID 23209147, 24316074]
WNT9A (Protein Wnt-9a) activates [this gene product] [CellCall, Cellinker, SIGNOR; PMID 23209147, 15578921]
AMER1 (APC membrane recruitment protein 1) activates [this gene product] [SIGNOR; PMID 21304492]
APC+AXIN1+GSK3B complex activates [this gene product] [SIGNOR; PMID 16341017]
APOE (Apolipoprotein E) acts on [this gene product] [CellTalkDB; PMID 22461740]
APP (Amyloid-beta precursor protein) acts on [this gene product] [CellTalkDB; PMID 30232325]
BMP4 (Bone morphogenetic protein 4) acts on [this gene product] [CellTalkDB; PMID 19553665]
CAV1 (Caveolin-1) activates [this gene product] [InnateDB, SIGNOR; PMID 16890161]
CCNY+CDK14 complex activates [this gene product] [SIGNOR; PMID 24794231]
CDH1 (Cadherin-1) activates [this gene product] [SIGNOR; PMID 20940130]
CKLF (Chemokine-like factor) acts on [this gene product] [CellTalkDB, HuRI; PMID 32103204]
CRIPTO (Protein Cripto) activates [this gene product] [SignaLink3; PMID 23022962]
CSNK1G3 (Casein kinase I isoform gamma-3) activates [this gene product] [SIGNOR; PMID 35487243]
DKK4 (Dickkopf-related protein 4) inhibits [this gene product] [CellCall, CellTalkDB, Cellinker, Wang, connectomeDB2020; PMID 29925589]
DVL1 (Segment polarity protein dishevelled homolog DVL-1) activates [this gene product] [SIGNOR, Wang; PMID 17569865]
DVL2 (Segment polarity protein dishevelled homolog DVL-2) activates [this gene product] [SIGNOR, Wang; PMID 10196136]
DVL3 (Segment polarity protein dishevelled homolog DVL-3) acts on [this gene product] [Sparser, Wang; PMID 22357953]
FZD2 (Frizzled-2) activates [this gene product] [SIGNOR, Wang; PMID 18077588]
FZD4 (Frizzled-4) activates [this gene product] [SIGNOR, Wang; PMID 18077588]
IGFBP4 (Insulin-like growth factor-binding protein 4) acts on [this gene product] [CellTalkDB, Cellinker, Fantom5, Ramilowski2015, STRING, connectomeDB2020, iTALK; PMID 18528331]
MAPK8 (Mitogen-activated protein kinase 8) activates [this gene product] [SIGNOR; PMID 20974802]
PTH1R (Parathyroid hormone/parathyroid hormone-related peptide receptor) activates [this gene product] [SIGNOR; PMID 23151663]
SIK2 (Serine/threonine-protein kinase SIK2) activates [this gene product] [SIGNOR; PMID 35277657]
WNT10A (Protein Wnt-10a) activates [this gene product] [SIGNOR; PMID 15578921]
WNT11 (Protein Wnt-11) activates [this gene product] [SIGNOR; PMID 15578921]
WNT16 (Protein Wnt-16) activates [this gene product] [KEGG, SIGNOR; PMID 15578921]
WNT2B (Protein Wnt-2b) acts on [this gene product] [CellCall, Cellinker; PMID 23209147]
WNT4 (Protein Wnt-4) activates [this gene product] [SIGNOR; PMID 15578921]
WNT5B (Protein Wnt-5b) activates [this gene product] [SIGNOR; PMID 15578921]
WNT6 (Protein Wnt-6) acts on [this gene product] [CellCall, Cellinker; PMID 23209147]
WNT8B (Protein Wnt-8b) activates [this gene product] [SIGNOR; PMID 15578921]
WNT9B (Protein Wnt-9b) activates [this gene product] [CellCall, CellTalkDB, NetPath, SIGNOR; PMID 20093360]
Signalling regulators without a cited paper, each inhibits [this gene product]: APCDD1, CDA, KCNN1 [KEGG]; SERPINF1 [CellCall, KEGG]; UBB [Cui2007, Wang]; WIF1 [Wang]
Signalling regulators without a cited paper, each acts on [this gene product]: APOB [CellTalkDB, Fantom5, STRING, iTALK]
Signalling regulators without a cited paper, each activates [this gene product]: ATP6V0A4, ATP6V0D1, ATP6V0D2, ATP6V1B1, ATP6V1D, ATP6V1F, ATP6V1G1, ATP6V1G2, ATP6V1G3, ATP6V1H [Wang]; BAMBI [KEGG]
AR (Androgen receptor) regulates transcription of [this gene product] [HTRIdb; PMID 20610535]
FOXP3 (Forkhead box protein P3) regulates transcription of [this gene product] [HTRIdb; PMID 20554955]
hsa-miR-126 targets the mRNA of [this gene product] [miRTarBase; PMID 23811937, 26239517]
hsa-miR-135a-3p targets the mRNA of [this gene product] [miRTarBase; PMID 32765697]
hsa-miR-182* targets the mRNA of [this gene product] [miRTarBase; PMID 32867570]
hsa-miR-183 targets the mRNA of [this gene product] [miRTarBase; PMID 24289859]
hsa-miR-202-3p targets the mRNA of [this gene product] [miRTarBase; PMID 24704686]
hsa-miR-513c targets the mRNA of [this gene product] [miRTarBase; PMID 34930169]
Phosphorylation at Ser1420 by CSNK1E [PhosphoSite, SIGNOR; PMID 16513652]
Phosphorylation at Ser1430 by CSNK1E [SIGNOR; PMID 16513652]
Phosphorylation at Ser1431 by CSNK1E [PhosphoSite]
Phosphorylation at Thr1479 by CSNK1G1 [NCI-PID, PhosphoSite, SIGNOR; PMID 16341016, 19107203, 19309792]; CSNK1D [REACH, SIGNOR; PMID 23778311, 35487243]; CSNK1G3 [SIGNOR; PMID 35487243]
Phosphorylation at Ser1490 by CDK14 [PhosphoSite, SIGNOR, Sparser, dbPTM; PMID 20059949, 30930164, 24794231, 16341017, 17698587, 19801552]; GSK3B [HPRD, KEA, PhosphoSite, REACH, SIGNOR, Sparser; PMID 16365045, 16341017, 16890161, 22357953, 33388549]; APC [HPRD, KEA, PhosphoSite, REACH, SIGNOR, Sparser; PMID 16365045, 16341017, 16890161, 22357953, 33388549]; AXIN1 [HPRD, KEA, PhosphoSite, REACH, SIGNOR, Sparser; PMID 16365045, 16341017, 16890161, 22357953, 33388549]; CCNY [SIGNOR; PMID 24794231]; SIK2 [SIGNOR; PMID 35277657]; GSK3A [PhosphoSite, SIGNOR; PMID 35487243]; CSNK1A1 [PhosphoSite]; CSNK1E [PhosphoSite]; CSNK1D [PhosphoSite]; MAPK3 [PhosphoSite]
Phosphorylation at Thr1493 by CSNK1G3 [SIGNOR; PMID 35487243]; CSNK1A1 [PhosphoSite, SIGNOR; PMID 16341017]; CSNK1D [SIGNOR; PMID 35487243]
Phosphorylation at Ser1544 by GSK3A [PhosphoSite]
Phosphorylation at Thr1548 by PRKACA [PhosphoSite]
Phosphorylation at Thr1572 by GSK3B [HPRD, KEA, PhosphoSite; PMID 16365045]; CSNK1A1 [PhosphoSite]; GSK3A [PhosphoSite]; MAPK3 [PhosphoSite]
Phosphorylation at Ser1607 by GSK3B [HPRD, KEA, PhosphoSite; PMID 16365045]; CSNK1A1 [PhosphoSite]; GSK3A [PhosphoSite]
Binding partners, no direction known: ANTXR1 [HPRD, SPIKE; PMID 16564009, 17145710]; ANTXR2 [HPRD, SPIKE; PMID 16564009, 17145710]; FZD1 [CancerCellMap, Cui2007, NetPath, SPIKE, Wang; PMID 14739301]; FZD10 [KEGG, Wang]; [this gene product] [DIP, HINT, HPRD, IntAct, NetPath, SPIKE; PMID 21984209, 12897152, 22000856, 33097721, 11448771, 14739301, 19056682, 19075000, 19339249, 20093360]; LRRK2 [HINT, IntAct, Lit-BM-17; PMID 22899650, 27013965]

Intercellular roles and location: adhesion, cell adhesion, cell surface, extracellular, intracellular, plasma membrane, plasma membrane transmembrane, receptor, transmembrane, transmembrane predicted
SIGNOR pathways: WNT Signaling
NetPath pathways: Wnt
SignaLink pathways: WNT

Target: LRP6
Identifier: O75581
Protein name: Low-density lipoprotein receptor-related protein 6